Organism: Homo sapiens
Category: Metabolite Pathway / Drug Action

Summary
Clemastine is a first-generation ethanolamine H1-antihistamine. H1-antihistamines interfere with the agonist action of histamine at the H1 receptor and are administered to attenuate inflammatory process in order to treat conditions such as allergic rhinitis, allergic conjunctivitis, and urticaria. H1-antihistamines act on H1 receptors in T-cells to inhibit the immune response, in blood vessels to constrict dilated blood vessels, and in smooth muscles of lungs and intestines to relax those muscles. Allergies causes blood vessel dilation which causes swelling (edema) and fluid leakage. Reducing the activity of the NF-κB immune response transcription factor through the phospholipase C and the phosphatidylinositol (PIP2) signalling pathways also decreases antigen presentation and the expression of pro-inflammatory cytokines, cell adhesion molecules, and chemotactic factors. Furthermore, lowering calcium ion concentration leads to increased mast cell stability which reduces further histamine release. First-generation antihistamines readily cross the blood-brain barrier and cause sedation and other adverse central nervous system (CNS) effects (e.g. nervousness and insomnia). Second-generation antihistamines are more selective for H1-receptors of the peripheral nervous system (PNS) and do not cross the blood-brain barrier. Consequently, these newer drugs elicit fewer adverse drug reactions.

Reactions and transport
1. Transport: Calcium [Endoplasmic Reticulum] => Calcium [Cytoplasm]; transporter: Inositol 1,4,5-trisphosphate receptor type 1 (ITPR1)
2. Histamine H1 receptor (Homo sapiens)_Gαq (Homo sapiens)_Guanosine diphosphate_Gβγ (Homo sapiens) (HRH1, GNAQ, GNB1, GNG2) => Histamine_Histamine H1 receptor (Homo sapiens) (HRH1) + Guanosine triphosphate_Gαq (Homo sapiens) (GNAQ) + Gβγ (GNB1, GNG2); in Cell Membrane
3. Water + phosphatidylinositol 4,5-bisphosphate => 1,2-diacyl-sn-glycerol + Inositol 1,4,5-trisphosphate; catalyst: 1-phosphatidylinositol 4,5-bisphosphate phosphodiesterase beta-1 (PLCB1); in Cell Membrane

Regulation
[Guanosine triphosphate:Gαq] activates (+) Phospholipase C, beta 1
Histamine activates (+) [Histamine H1 receptor:Gαq:Guanosine diphosphate:Gβγ]
1,2-Diacyl-sn-glycerol activates (+) protein kinase C beta
Inositol 1,4,5-trisphosphate activates (+) Inositol 1,4,5-trisphosphate receptor type 1 (ITPR1)
protein kinase C beta activates (+) Nuclear factor NF-kappa-B p105 subunit (NFKB1)
Calcium activates (+) protein kinase C beta
Clemastine inhibits (-) [Histamine:Histamine H1 receptor]

Linked pathways
Mast Cells Release Histamine via Histamine

Proteins
Gβ (GNB1, P62873); Protein kinase C beta type (PRKCB, P05771); Inositol 1,4,5-trisphosphate receptor type 1 (ITPR1, Q14643); Guanine nucleotide-binding protein G(q) subunit alpha (GNAQ, P50148); 1-phosphatidylinositol 4,5-bisphosphate phosphodiesterase beta-1 (PLCB1, Q9NQ66); Gγ (GNG2, P59768); Nuclear factor NF-kappa-B p105 subunit (NFKB1, P19838); Histamine H1 receptor (HRH1, P35367)

Metabolites
1,2-diacyl-sn-glycerol; Calcium; Clemastine; Guanosine diphosphate; Guanosine triphosphate; Histamine; Inositol 1,4,5-trisphosphate; Water; phosphatidylinositol 4,5-bisphosphate

References
PMID 7913608, PMID 2174351, PMID 26499181, PMID 11752352, PMID 2890562, PMID 6701456, PMID 6387510, PMID 1678430, PMID 4074605, PMID 6449094, PMID 29126136, PMID 3755548, PMID 3666134, PMID 10493829, PMID 2203531, PMID 2234062, PMID 1992489, PMID 11118617, PMID 10760467, PMID 9628581

Pathway: Clemastine H1-Antihistamine Immune Response Action Pathway (SMP0058891, PW059823)